Organism: Shewanella sp. (strain ANA-3)

Sub-pathway: N-acetyl-alpha-D-glucosamine 1-phosphate from alpha-D-glucosamine 6-phosphate (route II)
Step 2 of 2: Bifunctional protein GlmU, gene glmU (Shewana3_4128), UniProt A0L2S6, EC 2.7.7.23, 2.3.1.157
  alpha-D-glucosamine 1-phosphate + acetyl-CoA = N-acetyl-alpha-D-glucosamine 1-phosphate + CoA + H(+) [RHEA:13725]
  N-acetyl-alpha-D-glucosamine 1-phosphate + UTP + H(+) = UDP-N-acetyl-alpha-D-glucosamine + diphosphate [RHEA:13509]
  Cofactors: Mg(2+)
  Location: Cytoplasm
  Function: Catalyzes the last two sequential reactions in the de novo biosynthetic pathway for UDP-N-acetylglucosamine (UDP-GlcNAc). The C-terminal domain catalyzes the transfer of acetyl group from acetyl coenzyme A to glucosamine-1-phosphate (GlcN-1-P) to produce N-acetylglucosamine-1-phosphate (GlcNAc-1-P), which is converted into UDP-GlcNAc by the transfer of uridine 5-monophosphate (from uridine 5-triphosphate), a reaction catalyzed by the N-terminal domain.
  Evidence for the pathway: by sequence model

Sub-pathway: UDP-N-acetyl-alpha-D-glucosamine from N-acetyl-alpha-D-glucosamine 1-phosphate
Step 1 of 1: Bifunctional protein GlmU, gene glmU (Shewana3_4128), UniProt A0L2S6, EC 2.7.7.23, 2.3.1.157
  alpha-D-glucosamine 1-phosphate + acetyl-CoA = N-acetyl-alpha-D-glucosamine 1-phosphate + CoA + H(+) [RHEA:13725]
  N-acetyl-alpha-D-glucosamine 1-phosphate + UTP + H(+) = UDP-N-acetyl-alpha-D-glucosamine + diphosphate [RHEA:13509]
  Cofactors: Mg(2+)
  Location: Cytoplasm
  Evidence for the pathway: by sequence model

Pathway: UDP-N-acetyl-alpha-D-glucosamine biosynthesis (nucleotide-sugar biosynthesis) in Shewanella sp. (strain ANA-3).
